estradiol biosynthesis II

Source: MetaCyc pathway diagram

Processes:
1. testosterone + a reduced [NADPH-hemoprotein reductase] + O2 => an oxidized [NADPH-hemoprotein reductase] + H2O + 19-hydroxytestosterone
   catalysed by: CYPXIX [membrane]
2. 19-hydroxytestosterone + O2 + a reduced [NADPH-hemoprotein reductase] => an oxidized [NADPH-hemoprotein reductase] + 2 H2O + 19-oxo-testosterone
   catalysed by: CYPXIX [membrane]
3. a reduced [NADPH-hemoprotein reductase] + 19-oxo-testosterone + O2 => an oxidized [NADPH-hemoprotein reductase] + formate + 17β-estradiol + H2O + H+
   catalysed by: CYPXIX [membrane]

Identifier: PWY-7306
